Pathway figure: A model for a role for AIISp in the repair of DNA ICLs
Paper: Nuclear alpha spectrin: Critical roles in DNA interstrand cross-link repair and genomic stability. Muriel W Lambert. Exp Biol Med (Maywood). 2016 Sep;241(15):1621-1638. PMC4999628, F5
Candidate Homo sapiens genes, from OCR of the figure and alias matching: FANCI, FANCD2, FANCG, ERCC1

Caption: A model for a role for αIISp in the repair of DNA ICLs. After DNA replication is stalled at the site of an ICL, FANCD2 and FANCI are monoubiquitinated (FANCD2-Ub and FANCI-Ub) by the FA core complex and bind to the damaged DNA. αIISp binds to the DNA at the site of the ICL, downstream from FANCD2-Ub. FANCG is recruited and binds to αIISp. XPF-ERCC1 is then recruited and ERCC1 binds to FANCG. XPF, which is bound to ERCC1, incises the DNA unhooking the cross-linked DNA in conjunction with other nucleases, such as SLX4, which are not shown. Translesion DNA synthesis occurs by a translesion synthesis DNA polymerase (TLS pol) and the adducted base is removed and repair continues by a combination of nucleotide excision repair (NER) and homologous recombination (HR). This model does not show other proteins involved in this pathway, since it is emphasizing the role of αIISp in the ICL repair process
